Mouse-Bcnl1,Bcnl6-T cell selection
GO-CAM causal activity model. Organism: Mus musculus.
Gene products: Btnl1, Btnl6

Activities:
1. activity of Btnl1 [genetic interaction, mutant phenotype: PMID 27641500]
   part of: extrathymic T cell selection (occurs in gut epithelium; output gamma-delta intraepithelial T cell) [PMID 27641500]
2. activity of Btnl6 [genetic interaction: PMID 27641500]
   part of: extrathymic T cell selection (occurs in gut epithelium; output gamma-delta intraepithelial T cell) [PMID 27641500]